Regulog: MalR2 - Clostridia-1
Species: Clostridia-1
Database: RegPrecise 3
Biological process: Maltose utilization; Maltodextrin utilization
Effector: Maltose
Regulator family: LacI
Regulator type: Transcription factor
Regulation mode: repressor
Genomes: Clostridium beijerincki NCIMB 8052 (5 genes); Clostridium perfringens ATCC 13124 (3 genes); Clostridium botulinum A str. ATCC 3502 (4 genes); Clostridium butyricum 5521 (7 genes)
Most common sites: TTTCGCAATCGTTTGCGAAA, TTGCGCAAGCGATTGCTTTA, TTGTGCAACCGATTGCAATA, TTTTGCAACCGATTGCGCTA, GTGGGCAAACGTTTGCACAT, TTGTGCAAACGATTTCACTA

Regulated gene orthologs, most conserved first:
- malL (Alpha-glucosidase (EC 3.2.1.20)): 3 of 4 genomes (CPF_0421, CBO1604, CBY_2945)
- ptsG (PTS system glucose-specific EIICBA component (EC 2.7.1.69)): 3 of 4 genomes (CPF_0422, CBO1605, CBY_2946)
- rgfB (Exodeoxyribonuclease III (EC 3.1.11.2)): 3 of 4 genomes (CPF_0423, CBO1606, CBY_2947)
- malE (Maltose/maltodextrin ABC transporter, substrate-binding component): 2 of 4 genomes (Cbei_0230, CBY_2940)
- malF (Maltose/maltodextrin ABC transporter, permease protein 1): 2 of 4 genomes (Cbei_0231, CBY_2941)
- malG (Maltose/maltodextrin ABC transporter, permease protein 2): 2 of 4 genomes (Cbei_0232, CBY_2942)
- malM (4-alpha-glucanotransferase (amylomaltase) (EC 2.4.1.25)): 2 of 4 genomes (Cbei_0233, CBY_2943)
- amyE (Alpha-amylase (EC 3.2.1.1)): 1 of 4 genomes (Cbei_0664)
- amyB (Beta-amylase precursor (EC 3.2.1.2)): 1 of 4 genomes (CBO1203)
